# 1L-myo-Inositol 1,2,3,4,6-pentakisphosphate
KEGG compound C15990
Also called: myo-Inositol 1,2,3,4,6-pentakisphosphate

## Properties
Formula: C6H17O21P5
Exact mass: 579.8950
Mol weight: 580.06

## Reactions
Phytic acid + H2O <=> 1L-myo-Inositol 1,2,3,4,6-pentakisphosphate + Orthophosphate (R07583, EC 3.1.3.72)

## Cross-references
PubChem: 47205303
ChEBI: 11369
J-GLOBAL: J700.547D
